Relations of Homo sapiens SNORD115-7 in Comparative Toxicogenomics Database, through Pathway Commons

SNORD115-7 is affected by aflatoxin B1 [PMID 27153756]; benzo[a]pyrene [PMID 27901495]; dioxygen [PMID 24236059]; sodium fluoride [PMID 26339601]; valproic acid [PMID 29154799].